N(6)-benzoyl-cyclic AMP
Rattus norvegicus, Comparative Toxicogenomics Database, MeSH C050086

Effects on cell and tissue processes:
- N(6)-benzoyl-cyclic AMP analog promotes the reaction [guanosine 5'-O-(2-thiodiphosphate) results in increased action potential], in Ganglia, Spinal, Neurons, Cells, Cultured (PMID 26596174)
- N(6)-benzoyl-cyclic AMP analog promotes the reaction [Guanosine Triphosphate results in increased action potential], in Ganglia, Spinal, Neurons, Cells, Cultured (PMID 26596174)
- N(6)-benzoyl-cyclic AMP analog results in increased action potential, in Ganglia, Spinal, Neurons, Cells, Cultured (PMID 26596174)
- N-(2-(4-bromocinnamylamino)ethyl)-5-isoquinolinesulfonamide inhibits the reaction [N(6)-benzoyl-cyclic AMP inhibits the reaction [Nitroprusside results in increased apoptotic process]], in Embryo, Mammalian, Heart, Cell Line (PMID 18276108)
- N(6)-benzoyl-cyclic AMP inhibits the reaction [Nitroprusside results in increased apoptotic process], in Embryo, Mammalian, Heart, Cell Line (PMID 18276108)
